A biosynthetic gene cluster
Organism: Aspergillus terreus NIH2624 (NCBI taxon 341663)
Biosynthetic class: NRPS, Type I
Locus: CH476594.1, positions 1968773-1977735. Evidence linking the locus to the compound: Knock-out studies
Annotation: completeness unknown, quality questionable.

Genes, in cluster order
- ATEG_00700 (EAU39346.1): conserved hypothetical protein. predicted role: biosynthetic; domain order AMP-binding - PP-binding - Thioesterase
- ATEG_00701 (EAU39347.1): predicted protein. predicted role: biosynthetic, additional
- ATEG_00702 (EAU39348.1): predicted protein. predicted role: biosynthetic; domains dmat
- ATEG_00703 (EAU39349.1): predicted protein. predicted role: biosynthetic, additional

Assembly line
Module Unk01 on ATEG_00700 (NRPS type1): adenylation selecting tryptophan [Structure-based inference [PMID 23841722]]

References: PMID 23841722, doi:10.1021/ol401384v, doi:10.3390/molecules28062559

This cluster makes asterriquinone CT5 (MIBiG BGC0002271).

Compounds
- asterriquinone CT5: SMILES CC(=CCC1=C(C2=CC=CC=C2N1)C3=C(C(=O)C(=C(C3=O)O)C4=C(NC5=CC=CC=C54)CC=C(C)C)O)C; bioactivity: inhibitor; database ids npatlas:NPA006917